1,3-di-(9Z)-octadecenoyl-2-hexadecanoylglycerol (cpd40634) in ModelSEED biochemistry

formula C55H102O6, charge 0; SMILES CCCCCCCC/C=C\CCCCCCCC(=O)OCC(COC(=O)CCCCCCC/C=C\CCCCCCCC)OC(=O)CCCCCCCCCCCCCCC; InChIKey PPTGNVIVNZLPPS-LBXGSASVSA-N

Synonyms: 2-(hexadecanoyloxy)propane-1,3-diyl (9Z,9'Z)bis-octadec-9-enoate; 2-(palmitoyloxy)propane-1,3-diyl (9Z,9'Z)bis-octadec-9-enoate; TAG(18:1/16:0/18:1); TAG(52:2); TG(18:1(9Z)/16:0/18:1(9Z)); TG(18:1/16:0/18:1); TG(52:2); TG[18:1(omega-9)/16:0/18:1(omega-9)]

ChEBI 75846

Consumed in:
- H2O + 1,3-di-(9Z)-octadecenoyl-2-hexadecanoylglycerol => H+ + Palmitate + 1,3-di-(9Z-octadecenoyl)-glycerol (rxn50808)
- H2O + 1,3-di-(9Z)-octadecenoyl-2-hexadecanoylglycerol => H+ + Oleate + 2-hexadecanoyl-3-(9Z)-octadecenoyl-sn-glycerol (rxn50811)